Etoricoxib Action Pathway
Source: PathBank, through Pathway Commons. Organism: Homo sapiens.
Genes (29): AKR1C3, ALOX12, ALOX12B, ALOX15, ALOX15B, ALOX5, CBR1, CYP2B6, CYP2C8, CYP2E1, CYP2J2, CYP2U1, CYP4A11, CYP4F2, CYP4F3, CYP4F8, EPHX2, GGT1, GPX1, LTA4H, LTC4S, PLA2G4B, PRXL2B, PTGDS, PTGES, PTGIS, PTGS1, PTGS2, TBXAS1
Small molecules (65): (5Z,11Z,14Z)-8,9-dihydroxyicosatrienoic acid; (5Z,8Z,11Z)-14,15-dihydroxyicosatrienoic acid; (5Z,8Z,14Z)-11,12-dihydroxyicosatrienoic acid; 1-myristoyl-sn-glycero-3-phosphocholine; 11,12,15-THETA; 11,12-EET; 11,14,15-trihydroxy-(5Z,8Z,12E)-icosatrienoic acid; 11-dehydro-thromboxane B2; 11-epi-prostaglandin F2alpha; 11H-14,15-EETA; 12(R)-HETE; 12(R)-HPETE; 12(S)-HETE; 12(S)-HPETE; 12-dehydro-leukotriene B4; 12-oxo-ETE; 13,14-dihydro-Delta(12)-prostaglandin J2; 14,15-EET; 15(S)-HETE; 15(S)-HPETE; 15-deoxy-Delta(12,14)-prostaglandin J2; 15H-11,12-EETA; 16(R)-HETE; 19(S)-HETE; 2,3-dinor-8-epi-prostaglandin F1alpha; 2,3-dinor-8-epi-prostaglandin F2alpha; 20-HETE; 20-hydroxy-20-oxoleukotriene B4; 20-hydroxy-leukotriene B4; 5(S)-HETE; 5,6-DHET; 5,6-EET; 5,6-Ep-15S-HETE; 5-HPETE; 5-oxo-ETE; 6-oxoprostaglandin E1; 6-oxoprostaglandin F1alpha; 8(S)-HETE; 8(S)-HPETE; 8,9-EET; 8beta-prostane; L-glutamic acid; Lecithin; PC(14:0/20:4(5Z,8Z,11Z,14Z)); arachidonic acid; dioxygen; glutathione; glutathione disulfide; leukotriene A4; leukotriene B4; leukotriene C4; leukotriene D4; prostaglandin A2; prostaglandin B2; prostaglandin C2; prostaglandin D2; prostaglandin E2; prostaglandin F2alpha; prostaglandin G2; prostaglandin H2; prostaglandin I2; prostaglandin J2; thromboxane A2; thromboxane B2; water
These relations were computed from reaction records, so a cited paper may support only one of the underlying steps.

Binary relations derived from the pathway's reactions:
- ALOX15 catalyses a step that precedes the step catalysed by GPX1 [PMID 1662607, 2217179, 2318885, 2377602, 2501828, 6816802 and 6 more].
- ALOX5 catalyses a step that precedes the step catalysed by GPX1 [PMID 3006030, 3118366, 3164719, 6816802, 8428933, 10549853 and 3 more]; LTA4H [PMID 1897988, 2995393, 3006030, 3118366, 3164719, 6322165 and 13 more].
- PLA2G4B catalyses a step that precedes the step catalysed by ALOX12, ALOX15, ALOX15B, ALOX5.
- PTGDS catalyses a step that precedes the step catalysed by AKR1C3 [PMID 8093029].
- PTGS1 catalyses a step that precedes the step catalysed by PTGES [PMID 1907252, 10922363, 11847219, 14511332]; PTGIS [PMID 1380156, 1907252, 2120373, 2491846, 4514999, 7947975 and 4 more]; PTGS2 [PMID 1380156, 4514999, 4521806, 4776443, 7947975, 9139685 and 9 more]; TBXAS1 [PMID 945611, 1380156, 1907252, 4514999, 7925341, 7947975 and 4 more].
- PTGS2 catalyses a step that precedes the step catalysed by PTGES [PMID 1907252, 10922363, 11847219, 14511332, 16373578]; PTGIS [PMID 1380156, 1907252, 2120373, 2491846, 4514999, 7947975 and 5 more]; PTGS1 [PMID 1380156, 4514999, 4521806, 4776443, 7947975, 9139685]; TBXAS1 [PMID 945611, 1380156, 4514999, 7925341, 7947975, 9139685 and 4 more].
- 5-HPETE is consumed under control of ALOX5, GPX1.
- Each of Lecithin, PC(14:0/20:4(5Z,8Z,11Z,14Z)), 1-myristoyl-sn-glycero-3-phosphocholine is consumed under control of PLA2G4B.
- 11,12-EET is consumed under control of EPHX2.
- dioxygen is consumed under control of CYP2U1, CYP4A11, CYP4F8.
- prostaglandin E2 is consumed under control of CBR1 [PMID 7005231, 18493841].
- prostaglandin H2 is consumed under control of PRXL2B [PMID 18006499, 20950588]; PTGDS [PMID 20667974]; PTGES [PMID 10922363, 12835322, 18682561]; PTGIS [PMID 15115769, 17641676]; TBXAS1 [PMID 7925341, 11297515, 11465543, 18264100].
- prostaglandin D2 is consumed under control of AKR1C3 [PMID 3862115, 15047184, 19010312, 19997560, 20036328].
- 15(S)-HPETE is consumed under control of CYP2C8; GPX1 [PMID 2501828].
- leukotriene B4 is consumed under control of CYP4F2 [PMID 9539102, 9799565].
- leukotriene A4 is consumed under control of LTA4H [PMID 2995393, 6490615]; LTC4S [PMID 7937884, 8052639].
- arachidonic acid is consumed under control of ALOX12B [PMID 30258081]; ALOX12 [PMID 17027136]; ALOX15B, CYP2E1, CYP2J2, CYP2U1, CYP4F8, PLA2G4B; ALOX15 [PMID 8305483, 23872364]; ALOX5 [PMID 18295198, 18951527, 30258081]; CYP2B6, CYP2C8 [PMID 12675279]; CYP4A11, CYP4F3 [PMID 30259074]; PTGS1 [PMID 9266823, 10718109, 12538810, 12545150, 16141368, 20933508]; PTGS2 [PMID 8621535, 9266823, 10718109, 12538810, 18297109, 21857970 and 1 more].
- glutathione is consumed under control of GPX1 [PMID 10833429, 10919671, 12398934, 12829378, 23152058, 25047527]; LTC4S.
- leukotriene C4 is consumed under control of GGT1 [PMID 6122208, 21447318].
- prostaglandin G2 is consumed under control of PTGS1, PTGS2 [PMID 1380156, 4514999, 7947975, 9139685].
- Each of 11H-14,15-EETA, 15H-11,12-EETA is consumed under control of CYP2C8.
- Each of 14,15-EET, 5,6-EET, 8,9-EET is consumed under control of EPHX2 [PMID 12468260, 15096040].
- 5-HPETE is used to produce 5(S)-HETE, glutathione disulfide, leukotriene A4.
- Each of Lecithin, PC(14:0/20:4(5Z,8Z,11Z,14Z)) is used to produce 1-myristoyl-sn-glycero-3-phosphocholine, arachidonic acid.
- 11,12-EET is used to produce (5Z,8Z,14Z)-11,12-dihydroxyicosatrienoic acid.
- dioxygen is used to produce 20-HETE, water.
- prostaglandin E2 is used to produce prostaglandin F2alpha [PMID 7005231, 18493841]; prostaglandin A2 [PMID 2717650, 5903721].
- prostaglandin I2 is used to produce 6-oxoprostaglandin F1alpha [PMID 15115769].
- prostaglandin H2 is used to produce prostaglandin E2 [PMID 10922363, 12835322, 18682561]; prostaglandin I2 [PMID 15115769, 17641676]; prostaglandin F2alpha [PMID 10622721, 14979715, 16475787, 18006499, 20950588]; prostaglandin D2 [PMID 11672424, 12627223, 20667974]; thromboxane A2 [PMID 7925341, 11465543].
- prostaglandin D2 is used to produce prostaglandin J2 [PMID 11907120]; 11-epi-prostaglandin F2alpha [PMID 3862115, 15047184].
- 12(S)-HPETE is used to produce 12(S)-HETE [PMID 6816802, 8428933, 11115402]; 12-oxo-ETE.
- thromboxane A2 is used to produce thromboxane B2 [PMID 1059088, 11297515].
- 15(S)-HPETE is used to produce 15(S)-HETE [PMID 2501828]; 11H-14,15-EETA, 15H-11,12-EETA, 5,6-Ep-15S-HETE, glutathione disulfide.
- 20-hydroxy-leukotriene B4 is used to produce 20-hydroxy-20-oxoleukotriene B4.
- leukotriene B4 is used to produce 20-hydroxy-leukotriene B4 [PMID 9539102, 9799565]; 12-dehydro-leukotriene B4 [PMID 8394361, 8576264, 9461497].
- leukotriene A4 is used to produce leukotriene B4 [PMID 2995393, 6490615]; leukotriene C4 [PMID 7937884, 8052639].
- arachidonic acid is used to produce 11,12-EET, 12(R)-HPETE, 12(S)-HPETE, 14,15-EET, 15(S)-HPETE, 16(R)-HETE, 19(S)-HETE, 20-HETE, 5,6-EET, 5-HPETE, 8(S)-HPETE, 8,9-EET, 8beta-prostane, Lecithin, PC(14:0/20:4(5Z,8Z,11Z,14Z)), prostaglandin G2, water.
- glutathione is used to produce 15(S)-HETE, 5(S)-HETE, glutathione disulfide, leukotriene C4.
- leukotriene C4 is used to produce L-glutamic acid; leukotriene D4 [PMID 6122208, 21447318].
- prostaglandin J2 is used to produce 13,14-dihydro-Delta(12)-prostaglandin J2 [PMID 11907120].
- prostaglandin C2 is used to produce prostaglandin B2 [PMID 234423, 11301410].
- prostaglandin G2 is used to produce prostaglandin H2 [PMID 1380156, 4514999, 7947975, 9139685].
- prostaglandin A2 is used to produce prostaglandin C2 [PMID 234423, 11301410].
- 13,14-dihydro-Delta(12)-prostaglandin J2 is used to produce 15-deoxy-Delta(12,14)-prostaglandin J2 [PMID 11907120].
- 6-oxoprostaglandin F1alpha is used to produce 6-oxoprostaglandin E1.
- 5(S)-HETE is used to produce 5-oxo-ETE [PMID 1326548].
- thromboxane B2 is used to produce 11-dehydro-thromboxane B2 [PMID 3461463, 3823488, 8200461].
- 8beta-prostane is used to produce 2,3-dinor-8-epi-prostaglandin F1alpha, 2,3-dinor-8-epi-prostaglandin F2alpha.
- 11H-14,15-EETA is used to produce 11,14,15-trihydroxy-(5Z,8Z,12E)-icosatrienoic acid.
- 12(R)-HPETE is used to produce 12(R)-HETE [PMID 6816802, 8428933, 11115402].
- 14,15-EET is used to produce (5Z,8Z,11Z)-14,15-dihydroxyicosatrienoic acid [PMID 12468260, 15096040].
- 15H-11,12-EETA is used to produce 11,12,15-THETA.
- 5,6-EET is used to produce 5,6-DHET [PMID 12468260, 15096040].
- 8(S)-HPETE is used to produce 8(S)-HETE.
- 8,9-EET is used to produce (5Z,11Z,14Z)-8,9-dihydroxyicosatrienoic acid [PMID 12468260, 15096040].
- 5,6-Ep-15S-HETE is used to produce leukotriene A4.
- 1-myristoyl-sn-glycero-3-phosphocholine is used to produce Lecithin, PC(14:0/20:4(5Z,8Z,11Z,14Z)).
- AKR1C3 controls production of 11-epi-prostaglandin F2alpha [PMID 3862115, 15047184].
- ALOX12 controls production of 12(S)-HPETE [PMID 2217179, 2318885, 2377602, 8334154].
- ALOX12B controls production of 12(R)-HPETE [PMID 9618483].
- ALOX15 controls production of 15(S)-HPETE [PMID 1662607, 8334154, 11839751, 17662651, 18570379].
- ALOX15B controls production of 8(S)-HPETE.
- ALOX5 controls production of 5-HPETE; leukotriene A4 [PMID 3006030, 3118366, 3164719].
- CBR1 controls production of prostaglandin F2alpha [PMID 7005231, 18493841].
- CYP2B6 controls production of 11,12-EET [PMID 8651708]; 14,15-EET, 5,6-EET, 8,9-EET [PMID 8631948, 8651708, 8913342, 11451964].
- CYP2C8 controls production of 11,12,15-THETA, 11,14,15-trihydroxy-(5Z,8Z,12E)-icosatrienoic acid, 11H-14,15-EETA, 15H-11,12-EETA, 16(R)-HETE.
- Each of CYP2E1, CYP2J2 controls production of 19(S)-HETE.
- CYP2U1 controls production of 19(S)-HETE, water; 20-HETE [PMID 9618440, 12432928, 14660610, 15258110, 15611369].
- CYP4A11 controls production of water; 20-HETE [PMID 9618440, 12432928, 14660610, 15258110, 15611369, 30259074].
- CYP4F2 controls production of 20-hydroxy-leukotriene B4 [PMID 9539102, 9799565].
- CYP4F3 controls production of 20-HETE [PMID 30259074].
- CYP4F8 controls production of 20-HETE, water.
- EPHX2 controls production of (5Z,11Z,14Z)-8,9-dihydroxyicosatrienoic acid, (5Z,8Z,11Z)-14,15-dihydroxyicosatrienoic acid, (5Z,8Z,14Z)-11,12-dihydroxyicosatrienoic acid, 5,6-DHET [PMID 12468260, 15096040].
- GGT1 controls production of L-glutamic acid; leukotriene D4 [PMID 6122208, 21447318].
- GPX1 controls production of 15(S)-HETE [PMID 2501828]; glutathione disulfide; 5(S)-HETE [PMID 6816802, 8428933, 10549853, 11115402].
- LTA4H controls production of leukotriene B4 [PMID 2827578, 2995393, 6490615, 17371808, 20840853].
- LTC4S controls production of leukotriene C4 [PMID 7937884, 8052639, 10666225].
- PLA2G4B controls production of 1-myristoyl-sn-glycero-3-phosphocholine, Lecithin, PC(14:0/20:4(5Z,8Z,11Z,14Z)), arachidonic acid.
- PRXL2B controls production of prostaglandin F2alpha [PMID 18006499, 20950588].
- PTGDS controls production of prostaglandin D2 [PMID 20667974].
- PTGES controls production of prostaglandin E2 [PMID 10922363, 12835322, 17369862, 18682561, 19428335, 20042640].
- PTGIS controls production of prostaglandin I2 [PMID 15115769, 17641676].
- Each of PTGS1, PTGS2 controls production of prostaglandin H2 [PMID 1380156, 4514999, 7947975, 9139685]; prostaglandin G2 [PMID 4521806, 4776443].
- TBXAS1 controls production of thromboxane A2 [PMID 7925341, 11465543].
- Each of 5-HPETE, 15(S)-HPETE, leukotriene A4 reacts with glutathione.
- dioxygen reacts with arachidonic acid.
- arachidonic acid reacts with 1-myristoyl-sn-glycero-3-phosphocholine.